WNT5B
Organism: Homo sapiens
Identifier: Q9H1J7
Protein name: Protein Wnt-5b

Regulation collected from pathway and interaction resources:
PORCN (Protein-serine O-palmitoleoyltransferase porcupine) activates WNT5B [HPRD, Wang; PMID 10866835]
WIF1 (Wnt inhibitory factor 1) inhibits WNT5B [CellPhoneDB, NetPath, Wang; PMID 19755491]
Signalling regulators without a cited paper, each inhibits WNT5B: CER1, SFRP1, SFRP2, SFRP4, SFRP5 [CellPhoneDB, Wang]
Signalling regulators without a cited paper, each activates WNT5B: GLI1, GLI2, GLI3 [Wang]
Small molecules without a cited paper, each acts on WNT5B: 3385 [CancerDrugsDB]
Binding partners, no direction known: APPBP2 [HPRD, SPIKE; PMID 16189514]

Intercellular roles and location: ecm, extracellular, intracellular, ligand, receptor, secreted
NetPath pathways: Wnt